MNXR119088: reaction in the MetaNetX namespace

Reaction: NAD(P) + aurachin C epoxide + H2O = NAD(P)H + aurachin C + O2
Not balanced or not checked.
Compounds:
- NAD(P) (MNXM137; metacycM:NAD-P-OR-NOP), C21H25N7O14P2*, charge -1, SMILES [*]O[C@@H]1[C@H](O)[C@@H](COP(=O)([O-])OP(=O)([O-])OC[C@H]2O[C@@H]([N+]3=CC=CC(C(N)=O)=C3)[C@H](O)[C@@H]2O)O[C@H]1N1C=NC2=C(N)N=CN=C21
- aurachin C epoxide (MNXM148095; chebi:90889), C25H33NO3, charge 0, SMILES CC(C)=CCC/C(C)=C/CC/C(C)=C/CC12OC1(C)N(O)C1=C(C=CC=C1)C2=O
- H2O (WATER; mnx:WATER), H2O, charge 0, SMILES [H]O[H]
- NAD(P)H (MNXM162231; metacycM:NADH-P-OR-NOP), C21H26N7O14P2*, charge -2, SMILES [*]O[C@@H]1[C@H](O)[C@@H](COP(=O)([O-])OP(=O)([O-])OC[C@H]2O[C@@H](N3C=CCC(C(N)=O)=C3)[C@H](O)[C@@H]2O)O[C@H]1N1C=NC2=C1N=CN=C2N
- aurachin C (MNXM43006; chebi:90888), C25H33NO2, charge 0, SMILES CC(C)=CCC/C(C)=C/CC/C(C)=C/CC1=C(C)N(O)C2=C(C=CC=C2)C1=O
- O2 (MNXM735438; chebi:15379), O2, charge 0, SMILES O=O

The same reaction in each source database:
- MetaCyc RXN-15029: aurachin C + dioxygen + NAD(P)H + H+ => aurachin C epoxide + NAD(P)+ + H2O
- ModelSEED rxn42727: O2 + H+ + aurachin-C + NADH-P-OR-NOP = H2O + NAD-P-OR-NOP + 2-hydroxy-1a-methyl-7a-[(2E,6E)-farnesyl]-1a,2-dihydrooxireno[2,3-b]quinolin-7(7aH)-one
